Candidate Homo sapiens genes, from OCR of the figure and alias matching: LATS2, LATS1, MB, NANOG

Caption: Upstream regulators of Hippo signaling pathway in CRC. The Hippo can be activated by diverse stimuli including cell polarity, mechanotransduction, cell density, soluble factors, and oxidative stress. Upstream regulators of Hippo signaling pathway in CRC. The Hippo can be activated by diverse stimuli including cell polarity, mechanotransduction, cell density, soluble factors, and oxidative stress. Cell polarity proteins like AMOT and scribble complexes regulate Hippo pathway components such as LATS1/2 and YAP/TAZ. Mechanical cues from the tumor microenvironment are transduced to the Hippo pathway via actin cytoskeleton rearrangements and activation of transcription factors. High cell density activates the tumor suppressor NF2 to inhibit YAP. Soluble factors like EGF, TGF-β, and IGF-1 modulate Hippo pathway kinases and transcriptional coactivators. Oxidative stress can both activate and inhibit the Hippo pathway through redox signaling. Dysregulation of these upstream signals leads to aberrant Hippo pathway activity and CRC progression
Paper: Hippo Signaling Pathway in Colorectal Cancer: Modulation by Various Signals and Therapeutic Potential. Somayeh Mohammadpour, et al. Anal Cell Pathol (Amst). 2024;2024(NA). PMC11489006, F2
Pathway figure: Upstream regulators of Hippo signaling pathway in CRC
